The Outer Membrane Protein YaiO (YaiO) Family (TC 1.B.95)

Transporter Classification Database family. Class 1: Channels/Pores; subclass 1.B: β-Barrel Porins. Superfamily: Outer Membrane Pore-forming Protein I (OMPP-I) Superfamily. 19 transport systems.

1.B.95.1.1  The outer membrane protein, YaiO of 257 aas with 1 N-terminal α-TMS, and 14 predicted β-strands (Marani et al. 2006). This protein was identified in pathogenic E. coli strains that infect camels and was considered to be a housekeeping gene (Shahein et al. 2021).
  Example: YaiO of E. coli
  Protein: yaiO (Q47534) - Outer membrane protein YaiO - Escherichia coli (strain K12) - 1 TMS

1.B.95.1.2  YaiO family outer membrane beta-barrel protein of 261 aas and 1 N-terminal TM
  Example: YaiO of Stenotrophomonas sp. CC22-02
  Protein: WP_133936143.1 - YaiO family outer membrane beta-barrel protein - Stenotrophomonas sp. CC22-02

1.B.95.1.3  YaiO family outer membrane beta-barrel protein of 260 aas and 1 N-terminal TM
  Example: YaiO of Pseudoxanthomonas suwonensis
  Protein: WP_052632100.1 - YaiO family outer membrane beta-barrel protein - Pseudoxanthomonas suwonensis

1.B.95.2.1  Uncharacterized outer membrane protein of 258 aas with 1 N-terminal α-TMS, and 14 predicted β-strands.
  Example: UP of Hydrogenobacter thermophilus
  Protein: D3DFY2 - Putative uncharacterized protein - Hydrogenobacter thermophilus (strain DSM 6534 / IAM 12695 / TK-6) - 1 TMS

1.B.95.2.2  Uncharacterized outer membrane protein of 260 aas with 1 N-terminal α-helix and 13 predicted β-strands.
  Example: UP of Polaromonas naphthalenivorans
  Protein: A1VIY3 - Lipoprotein, putative - Polaromonas naphthalenivorans (strain CJ2)

1.B.95.2.3  Uncharacterized protein of 418 aas, 1 N-terminal α-TMS and 12 C-terminal β-strands.
  Example: UP of Burkholderia pseudomallei
  Protein: Q63IQ6 - Putative exported protein - Burkholderia pseudomallei (strain K96243) - 2 TMS

1.B.95.3.1  YaiO family outer membrane beta-barrel protein of 266 aas and 1 N-terminal TMS.
  Example: YaiO of Halomonas subterranea
  Protein: WP_092824292.1 - YaiO family outer membrane beta-barrel protein - Halomonas subterranea - 1 TMS

1.B.95.3.2  YaiO family outer membrane beta-barrel protein of 258 aas and 1 N-terminal TMS.
  Example: YaiO of Polaromonas sp.
  Protein: WP_096695844.1 - YaiO family outer membrane beta-barrel protein - Polaromonas sp. AER18D-145

1.B.95.3.3  YaiO family outer membrane beta-barrel protein of 375 aas and 1 N-terminal TMS. This protein is similar in sequence to the protein with TC# 1.B.55.4.1, suggesting that this protein is a porin.
  Example: YaiO of Lysobacter soli
  Protein: WP_147298586.1 - YaiO family outer membrane beta-barrel protein - Lysobacter soli

1.B.95.3.4  YaiO family outer membrane beta-barrel protein of 375 aas and 1 N-terminal TMS. This protein is similar in sequence to several proteins in family with TC# 1.B.55, and therefore is likely to be a porin.
  Example: YaiO of Pseudomonas xinjiangensis
  Protein: WP_093392329.1 - YaiO family outer membrane beta-barrel protein - Pseudomonas xinjiangensis

1.B.95.3.5  YaiO family outer membrane beta-barrel protein of 267 aas and 1 N-terminal TM
  Example: YaiO of Solimonas fluminis
  Protein: WP_104228733.1 - YaiO family outer membrane beta-barrel protein - Solimonas fluminis - 1 TMS

1.B.95.3.6  YaiO family outer membrane beta-barrel protein of 267 aas and 1 N-terminal TM
  Example: YaiO of Methylophilaceae bacterium
  Protein: NBO10119.1 - YaiO family outer membrane beta-barrel protein - Methylophilaceae bacterium - 1 TMS

1.B.95.4.1  Uncharacterized protein of 242 aas and 1 N-terminal TMS
  Example: UP of Waddlia chondrophila
  Protein: WP_013181544.1 - hypothetical protein - Waddlia chondrophila

1.B.95.4.2  Uncharacterized protein of 233 aas and 1 N-terminal TM
  Example: UP of Candidatus Rubidus massiliensis
  Protein: CDZ80083.1 - hypothetical protein BN1013_00588 - Candidatus Rubidus massiliensis - 2 TMS

1.B.95.4.3  Outer membrane beta-barrel protein of 226 aas and 1 N-terminal TM
  Example: OMP of Parachlamydia sp. C2
  Protein: WP_068467660.1 - outer membrane beta-barrel protein - Parachlamydia sp. C2 - 1 TMS

1.B.95.4.4  Uncharacterized protein of 245 aas and 1 or 2 N-terminal TMSs
  Example: UP of Acinetobacter haemolyticus
  Protein: WP_113997553.1 - hypothetical protein - Acinetobacter haemolyticus

1.B.95.5.1  YaiO family outer membrane beta-barrel protein of 409 aas and 1 N-terminal TMS.
  Example: YaiO of Candidatus Atribacteria bacterium (marine sediment metagenome)
  Protein: TET05321.1 - YaiO family outer membrane beta-barrel protein - Candidatus Atribacteria bacterium - 1 TMS

1.B.95.5.2  YaiO family outer membrane beta-barrel protein of 409 aas and 1 N-terminal TMS.
  Example: YaiO of Algoriphagus aquimarinus
  Protein: WP_146917420.1 - YaiO family outer membrane beta-barrel protein - Algoriphagus aquimarinus

1.B.95.5.3  YaiO family outer membrane beta-barrel protein of 400 aas and 1 N-terminal TM
  Example: YaiO of Candidatus Sulfopaludibacter sp. SbA6
  Protein: WP_105313043.1 - YaiO family outer membrane beta-barrel protein - Candidatus Sulfopaludibacter sp. SbA6 - 2 TMS